Organism: Flavobacterium lutescens

Sub-pathway: orotate from (S)-dihydroorotate (quinone route)
Step 1 of 1: Dihydroorotate dehydrogenase (quinone), gene pyrD, UniProt Q9F1U7, EC 1.3.5.2
  (S)-dihydroorotate + a quinone = orotate + a quinol [RHEA:30187]
  Cofactors: FMN
  Location: Cell membrane; Peripheral membrane protein
  Evidence for the pathway: by sequence model

Pathway: UMP biosynthesis via de novo pathway (pyrimidine metabolism) in Flavobacterium lutescens.
